an oxidized type I cytochrome c3 (cpd48973) in ModelSEED biochemistry

formula C34H32FeN4O4R2S2, charge -1; SMILES *SC(C)C1=C(C)C2=[N+]3C1=Cc1c(C)c(CCC(=O)[O-])c4[n]1[Fe-]31[n]3c(c(C)c(C(C)S*)c3=C2)=CC2=[N+]1C(=C4)C(CCC(=O)[O-])=C2C

MetaCyc Type-I-Cytochromes-c3-Oxidized

Consumed in:
- Sulfite + H2S + 2 an oxidized type I cytochrome c3 <=> H+ + H2S2O3 + 2 a reduced type I cytochrome c3 (rxn57331)
- H2 + 2 an oxidized type I cytochrome c3 <=> 2 H+ + 2 a reduced type I cytochrome c3 (rxn57838)
- Menaquinols + 2 an oxidized type I cytochrome c3 <=> 2 H+ + Menaquinones + 2 a reduced type I cytochrome c3 (rxn57910)
- Formate + 2 an oxidized type I cytochrome c3 <=> CO2 + H+ + 2 a reduced type I cytochrome c3 (rxn58024)
- Reduced-ferredoxins + an oxidized type I cytochrome c3 <=> Oxidized-ferredoxins + a reduced type I cytochrome c3 (rxn59476)